# Sacral defect and anterior sacral meningocele
Organism: Homo sapiens
Source: DisGeNet, disease

Members (2):
1. PCSK5, VANGL1